HSD11B1L (Homo sapiens): relations recorded in Comparative Toxicogenomics Database

HSD11B1L is affected by CH-223191 [PMID 28655636]; N(alpha)-methyl-L-tryptophan [PMID 31054353]; acrylamide [PMID 32763439]; aristolochic acid A [PMID 33212167]; cisplatin [PMID 27392435]; diazinon [PMID 22964155]; lead(0) [PMID 28903495]; paracetamol [PMID 29067470]; valproic acid [PMID 23179753, 25979313, 27188386, 29154799].